Data on one enzyme class from the literature (BRENDA)
Reaction: S-adenosyl-L-methionine + [protein]-L-arginine = S-adenosyl-L-homocysteine + [protein]-N5-methyl-L-arginine
Substrates and products in Saccharomyces cerevisiae: the methylation of susceptible residues in Rmt2 substrates is likely to take place on nascent polypeptide chains and these substrates exist in the cell as fully methylated species [Niewmierzycka 1999]; S-adenosyl-L-methionine + [ribosomal protein L12]-L-arginine67 -> S-adenosyl-L-homocysteine + [ribosomal protein L12]-N5-methyl-L-arginine67 (product: methylation occurs at residue Arg67) [Chern 2002]
Function in Saccharomyces cerevisiae: physiological function (a deletion mutant shows significant downregulation of the transcription of MYO1, encoding the Type II myosin heavy chain required for cytokinesis and cell separation) [Olsson 2007]; physiological function (gene disruption mutant has a defect in the methylation of the delta-nitrogen atom of arginine residues) [Niewmierzycka 1999]
Localisation in Saccharomyces cerevisiae: cytoplasm [Olsson 2007]; isoform Rmt2 is not associated with ribosomes [Olsson 2007]; nucleus (isoform Rmt2 copurifies with the nucleoporins Nup49, Nup57 and Nup100) [Olsson 2007]
Cloning in Saccharomyces cerevisiae: expression in Escherichia coli [Chern 2002]
Purification in Saccharomyces cerevisiae: nuclear Rmt2 is resistant to extractions with salt and detergent [Olsson 2007]

Enzyme: EC 2.1.1.322: type IV protein arginine methyltransferase.
Class: Transferases > Transferring one-carbon groups > Methyltransferases
Synonyms: protein arginine methyltransferase 2, RMT2, YDR465c
Protein in Saccharomyces cerevisiae: RMT2 (Q03305) (isoform Rmt2) [Olsson 2007]; RMT2 (Q03305) [Niewmierzycka 1999, Chern 2002]
Names used in Saccharomyces cerevisiae: RMT2 [Olsson 2007]; protein arginine methyltransferase 2 [Niewmierzycka 1999]; YDR465c [Niewmierzycka 1999]

References:
[Olsson 2007] Olsson, I.; Berrez, J.M.; Leipus, A.; Ostlund, C.; Mutvei, A. The arginine methyltransferase Rmt2 is enriched in the nucleus and co-purifies with the nuclear porins Nup49, Nup57 and Nup100 (2007), Exp. Cell Res., 313, 1778-1789.
[Niewmierzycka 1999] Niewmierzycka, A.; Clarke, S. S-Adenosylmethionine-dependent methylation in Saccharomyces cerevisiae. Identification of a novel protein arginine methyltransferase (1999), J. Biol. Chem., 274, 814-824.
[Chern 2002] Chern, M.K.; Chang, K.N.; Liu, L.F.; Tam, T.C.; Liu, Y.C.; Liang, Y.L.; Tam, M.F. Yeast ribosomal protein L12 is a substrate of protein-arginine methyltransferase 2 (2002), J. Biol. Chem., 277, 15345-15353.